Organism: Homo sapiens

Regulation collected from pathway and interaction resources:
- Signalling regulators without a cited paper, each activates [this complex]: MAPK1, MAPK3 [KEGG-MEDICUS]

Intercellular roles and location: intracellular

Target: MAX+MYC
Identifier: complex of P01106_P61244